MNXR137144: methionyl aminopeptidase

Reaction: L-alanine + L-threonine = Ala L Thr L + H2O
Not balanced or not checked.

The same reaction in each source database:
- ModelSEED rxn12644 (methionyl aminopeptidase; MEAMP1(ala-thr); ala-L-Thr-L aminopeptidase; aminopeptidase): H2O + ala-L-Thr-L = L-Alanine + L-Threonine
